New 1,2,3-Triazole-Coumarin-Glycoside Hybrids and Their 1,2,4-Triazolyl Thioglycoside Analogs Targeting Mitochondria Apoptotic Pathway: Synthesis, Anticancer Activity and Docking Simulation
New 1,2,3-Triazole-Coumarin-Glycoside Hybrids and Their 1,2,4-Triazolyl Thioglycoside Analogs Targeting Mitochondria Apoptotic Pathway: Synthesis, Anticancer Activity and Docking Simulation. Wael A. El-Sayed, et al. Molecules. 2022 Sep;27(17):5688. PMC9458111, F8a

(A,B) views illustrate the 2D binding features of the coumarin targets, 8 and 10, while (C) view illustrates the 3D superimposition between the original ligand roscovitine (red), 8 (green) and 10 (yellow) within the active site of CDK-2/cyclin A2 (PDB code: 3DDQ), respectively.
